LDHD (Homo sapiens): relations recorded in HumanCyc
These relations were computed from reaction records, so a cited paper may support only one of the underlying steps.

LDHD catalyses a step that follows the step catalysed by HAGH [PMID 8550579, 11955284, 12127981, 15117945]; PARK7 [PMID 11955284, 12127981, 25416785].
LDHD catalyses a step that precedes the step catalysed by AGXT [PMID 6783036, 11955284, 12127981]; AGXT2 [PMID 11955284, 12127981]; GPT [PMID 1931970, 11863375, 11955284, 12127981]; GPT2 [PMID 11863375, 11955284, 12127981]; LDHA [PMID 2440048, 11276087, 11377399, 11955284, 12127981, 15240094]; LDHAL6A [PMID 2440048, 11377399, 11955284, 12127981, 15240094]; LDHAL6B [PMID 2440048, 11377399, 11955284, 12127981, 15240094]; LDHB [PMID 2440048, 11276087, 11377399, 11955284, 12127981, 15240094]; LDHC [PMID 11276087, 11955284, 12127981]; TYW1 [PMID 11955284, 12127981]; VDAC1 [PMID 11955284, 12127981, 23233904]; VDAC2 [PMID 11955284, 12127981]; VDAC3 [PMID 11955284, 12127981].